S-adenosylmethioninamine biosynthesis in Buchnera aphidicola subsp. Acyrthosiphon pisum (strain Tuc7)

Class: Amine and polyamine biosynthesis

Sub-pathway: S-adenosylmethioninamine from S-adenosyl-L-methionine
Step 1 of 1: S-adenosylmethionine decarboxylase proenzyme, gene speD (BUAPTUC7_207), UniProt B8D7B2, EC 4.1.1.50
  S-adenosyl-L-methionine + H(+) = S-adenosyl 3-(methylsulfanyl)propylamine + CO2 [RHEA:15981]
  Cofactors: pyruvate
  Evidence for the pathway: by sequence model
